Summary schematic of the intrathyroidal immune microenvironment in GD
Single‐Cell RNA Sequencing of Thyroid Tissues Reveals Pathogenesis of Graves' Disease. Xiaoyi Zhou, et al. Adv Sci (Weinh). 2026 Jan;13(1). PMC12767108, F8

Summary schematic of the intrathyroidal immune microenvironment in GD. In GD thyroid tissue, CD4⁺ T cells exhibit a Th1‐like phenotype characterized by multiple IFN‐γ‐producing subsets and B helper features, accompanied by a notable expansion of CD8⁺ T subsets with effector properties. Tph cells and CD11c+ atypical B cells engage in extrafollicular B cell responses, while memory B cells modulate CD4+ T cell pattern formation through IL‐6. Beyond the conventional MHC‐dependent pathway, wherein antigen‐presenting cells (APCs) activate T cells to drive B cell differentiation into TSHR autoantibody‐producing plasma cells, our data suggest a complementary stress‐responsive mechanism. Specifically, TFCs in GD exhibited a stressed phenotype and elevated expression of stress‐induced self‐ligands. This microenvironment promotes the activation and expansion of stress‐surveilling γδ T/NK cells. These innate lymphocytes express XCL1/XCL2, which may facilitate the recruitment of cDC1 cells, leading to adaptive immune reorganization and suggesting a complementary, MHC‐independent pathway in GD pathogenesis. The diagram was drawn using Biorender

Text mining of the figure suggests these Homo sapiens genes: XCL1, CX3CR1, GZMK, GPR183, CD4, TH, TSHR
